Salubrinal Exposes Anticancer Properties in Inflammatory Breast Cancer Cells by Manipulating the Endoplasmic Reticulum Stress Pathway
Salubrinal Exposes Anticancer Properties in Inflammatory Breast Cancer Cells by Manipulating the Endoplasmic Reticulum Stress Pathway. Andrew Alsterda, et al. Front Oncol. 2021;11:654940. PMC8173155, F8

A proposed mechanism of action of ER stress‐prolonging agent Salubrinal on IBC cells. Cellular stress causes unfolded proteins to accumulate in the ER lumen. Chaperone dissociation leads to the activation of the PERK arm of the UPR. PERK is a transmembrane protein that serves as an ER stress sensor and activator of the UPR. PERK phosphorylates eIF2α, thereby inhibiting global translation and selectively promoting ATF4 and CHOP translation, stress-inducible transcription factors. Salubrinal, an eIF2α phosphatase inhibitor, activates the PERK arm of the UPR. Upregulation of CHOP, a proapoptotic transcription factor downstream of PERK and ATF4, demonstrates a potential antitumor strategy of Salubrinal in IBC cells. Salubrinal-treated IBC cells are driven to caspase-3 mediated cell death. Salubrinal treatment-induced cellular ROS and downregulated IBC cell proliferation, which could be rescued upon treatment with antioxidant along with Salubrinal. There may be CHOP-mediated induction of ROS or ROS is the outcome of upregulated oxidoreductases and protein oxidation in the IBC cells.

Automatic matches of the figure's words to Homo sapiens gene names (unchecked): EIF2AK3, ELF2, EIF2S1, EIF2S3, EIF2S2, HSPA5, ATF4, DDIT3
